kaempferol-3-O-[glucopyranosyl(1-6)glucopyranoside]-7-O-rhamnopyranoside (cpd26556) in ModelSEED biochemistry

formula C33H40O20, charge 0, mass 756.0; SMILES C[C@@H]1O[C@@H](Oc2cc(O)c3c(=O)c(O[C@@H]4O[C@H](CO[C@@H]5O[C@H](CO)[C@@H](O)[C@H](O)[C@H]5O)[C@@H](O)[C@H](O)[C@H]4O)c(-c4ccc(O)cc4)oc3c2)[C@H](O)[C@H](O)[C@H]1O; InChIKey QFSDWLPMRWDFID-CSNYLUTCSA-N

Synonyms: kaempferol 3-O-glucosyl(1->6)glucoside-7-O-rhamnoside; kaempferol-3-O-beta-gentiobioside-7-O-alpha-L-rhamnoside; kaempferol-3-O-gentiobioside-7-O-rhamnoside

MetaCyc CPD1F-431

Formed in:
- kaempferol-3-O-glucopyranoside-7-O-rhamnopyranoside + UDP-GLUCOSE <=> UDP + H+ + kaempferol-3-O-[glucopyranosyl(1-6)glucopyranoside]-7-O-rhamnopyranoside (rxn26522)
- UDP-glucose + kaempferol-3-O-glucopyranoside-7-O-rhamnopyranoside <=> UDP + H+ + kaempferol-3-O-[glucopyranosyl(1-6)glucopyranoside]-7-O-rhamnopyranoside (rxn26523)
- UDP-L-rhamnose + kaempferol 3-O-beta-gentiobioside <=> UDP + kaempferol-3-O-[glucopyranosyl(1-6)glucopyranoside]-7-O-rhamnopyranoside (rxn45264)